SLCO1B3 (Homo sapiens): relations recorded in Comparative Toxicogenomics Database
Gene-to-gene relations here were derived automatically, often by joining two papers through a shared chemical. They need not mean that one gene acts on the other.

SLCO1B3 catalyses a step that follows the step catalysed by CYP27A1 [PMID 12029625, 12368294, 15841457, 16477808]; CYP7A1 [PMID 2407297, 2744357, 10809780, 12029625, 12815072, 15696852 and 2 more]; FGF19 [PMID 15841457, 22268002]; FGFR4 [PMID 15750181, 15841457].
SLCO1B3 catalyses a step that precedes the step catalysed by CYP2B6 [PMID 20176623, 23249762, 23537005]; CYP3A4 [PMID 10601278, 11959068, 12243603, 15708356, 15801541, 15963098 and 16 more]; CYP3A5 [PMID 16534140, 31102695]; DHRS11 [PMID 16534140, 30926317]; GSTA1 [PMID 17369605, 21504230, 25456266, 26134461]; GSTA3 [PMID 17369605, 21504230, 25456266, 26134461]; GSTM1 [PMID 17369605, 21504230, 25456266, 26134461]; GSTP1 [PMID 17369605, 21504230, 25456266, 26134461]; GSTT1 [PMID 17369605, 21504230, 25456266, 26134461]; NAT1 [PMID 15627487, 21430235]; NAT2 [PMID 15627487, 21430235]; SULT1A1 [PMID 17293380, 24947867]; SULT1E1 [PMID 17293380, 24947867]; SULT2A1 [PMID 16534140, 20102295, 21839837, 31299240, 36473578]; TYR [PMID 18001220, 24947867]; UGT1A1 [PMID 11442279, 14557274, 24947867]; UGT1A10 [PMID 14557274, 24947867]; UGT1A3 [PMID 10601278, 11950779, 15609409, 16534140, 16738032, 18294823 and 12 more]; UGT1A4 [PMID 16534140, 31299240]; UGT1A7 [PMID 14557274, 15502008, 24947867]; UGT1A8 [PMID 14557274, 15502008, 16534140, 24947867, 31299240]; UGT1A9 [PMID 14557274, 16534140, 24947867, 31299240]; UGT2B15 [PMID 7835232, 24947867, 27989701]; UGT2B17 [PMID 16534140, 31299240]; UGT2B7 [PMID 16534140, 31299240].
SLCO1B3 changes the state of ABCC1 [PMID 18180276, 18336795, 19464309, 20176623, 32003934, 32305507 and 1 more]; ABCC2 [PMID 16046661, 23121773, 23562342, 25106415, 26888941, 31299240]; ACTB [PMID 21798748, 24947867]; AHR [PMID 10359656, 14644660, 14646185, 15169886, 17869316, 18180859 and 10 more]; AKR1C1 [PMID 8573067, 16534140]; AKR1C2 [PMID 8486699, 8573067, 16534140]; ALB [PMID 15884859, 16534140, 19900495, 23348005, 24947867]; ALOX5 [PMID 7577949, 21256917]; APOA1 [PMID 24947867, 24963805]; APOB [PMID 9512650, 10357840, 11728391, 12612140, 23121773, 24947867 and 1 more]; APP [PMID 22115781, 24947867]; AR [PMID 12970580, 15206167, 15661808, 16534140, 16601080, 20148354 and 5 more]; AREG [PMID 16213893, 16534140, 22820758, 23159501, 23548138, 29681089]; ARHGDIB [PMID 12874837, 24947867]; ATF6 [PMID 19675143, 20554909, 29681089]; ATG12 [PMID 24947867, 25293876]; ATG5 [PMID 24947867, 25293876]; ATP5F1A [PMID 21798748, 24947867]; ATP5F1B [PMID 21798748, 24947867]; BAD [PMID 18455702, 24947867]; BAK1 [PMID 28189646, 29681089]; BAX [PMID 18455702, 21165570, 24947867]; BCL2L1 [PMID 18455702, 24947867, 28189646, 29681089]; BID [PMID 12576300, 15663564, 15705602, 16046661, 16158945, 16432164 and 25 more]; BIRC5 [PMID 18377872, 24947867].
SLCO1B3 changes the state of BMP2 [PMID 16470222, 23121773, 25106415]; CASP1 [PMID 28814068, 29681089, 30878009, 31313453, 31836503, 33159583 and 2 more]; CASP10 [PMID 21933852, 24947867]; CASP2 [PMID 16534140, 19054763]; CASP3 [PMID 12672908, 12874837, 14505808, 14688022, 15583868, 15705602 and 105 more]; CASP6 [PMID 16534140, 21362627, 31299240]; CASP7 [PMID 14688022, 17369605, 18787224, 24947867, 25456266, 26134461 and 2 more]; CASP8 [PMID 16534140, 17548900, 18172863, 18359480, 18455702, 19054763 and 14 more]; CASP9 [PMID 15876423, 16534140, 18172863, 18331776, 18455702, 18787224 and 22 more]; CBR1 [PMID 24947867, 25526675, 25541467]; CCK [PMID 16046661, 21430235, 22394605, 23121773, 25106415]; CCL2 [PMID 10359894, 10919993, 17191019, 17618502, 20026096, 20801209 and 10 more]; CCL3 [PMID 19211157, 20176623]; CCL4 [PMID 19211157, 20176623]; CCL5 [PMID 10359894, 10919993, 29681089, 32487172]; CCNB1 [PMID 19009557, 24947867]; CCND1 [PMID 22394507, 24947867]; CCNE1 [PMID 12934110, 24947867]; CDK2 [PMID 11322924, 24947867]; CDKN1A [PMID 11322924, 12934110, 24947867]; CDKN1B [PMID 11322924, 24947867]; CDKN2A [PMID 29681089, 31551408]; CEBPB [PMID 21857970, 24947867, 25875015]; CGAS [PMID 17369605, 25456266, 26134461, 36435412]; COL1A1 [PMID 19814765, 24947867].
SLCO1B3 changes the state of CRP [PMID 19675143, 29681089]; CSF2 [PMID 10051702, 10645887, 11694458, 15180920, 17618502, 18346843 and 11 more]; CSF3 [PMID 20026096, 29681089]; CSNK2A1 [PMID 21798748, 24947867]; CSNK2A3 [PMID 21798748, 24947867]; CSNK2B [PMID 21798748, 24947867]; CTNNB1 [PMID 15670774, 24947867]; CXCL1 [PMID 12231210, 21430235, 23638009, 25219656, 27377055, 28555929 and 2 more]; CXCL10 [PMID 21756928, 21967610, 24947867, 26066604]; CXCL8 [PMID 10051702, 10359894, 10919993, 15180920, 15744755, 16387846 and 53 more]; CYCS [PMID 18359480, 24947867]; CYP1A1 [PMID 10359656, 14644660, 14646185, 17869316, 18180859, 19034627 and 7 more]; CYP1A2 [PMID 10620351, 24947867]; CYP1B1 [PMID 21053930, 24947867]; CYP24A1 [PMID 16534140, 21917910]; DNMT1 [PMID 29681089, 31551408]; DNMT3B [PMID 29681089, 31551408]; EDN1 [PMID 20021702, 24947867]; EFNA1 [PMID 16534140, 21479221, 22529030, 23489211]; EIF3F [PMID 21798748, 24947867]; EIF4E [PMID 15611226, 24947867]; EIF4EBP1 [PMID 15611226, 24947867]; EP300 [PMID 16534140, 17395887, 18188457, 20153296, 21857970, 24947867 and 2 more]; EPHA2 [PMID 16534140, 21479221, 22529030, 23489211]; ERBB2 [PMID 18655187, 24947867].
SLCO1B3 changes the state of EREG [PMID 29681089, 29703138]; ESR1 [PMID 9751507, 11162928, 11502892, 14706564, 15182386, 15253042 and 9 more]; ESR2 [PMID 9751507, 11502892, 12224631, 14706564, 15182386, 15937998 and 2 more]; ESRRA [PMID 20176623, 30796839]; EZH2 [PMID 29681089, 31551408]; F3 [PMID 9081680, 16046661]; FGF2 [PMID 29681089, 31026735]; FOS [PMID 21857970, 24947867]; GPBAR1 [PMID 16534140, 17963371, 18180267, 20023205, 20624794, 21454404 and 2 more]; GPER1 [PMID 20176623, 29790728]; GPR35 [PMID 20919992, 21950657, 24947867]; GSDMD [PMID 24947867, 34791735]; GSTA1 [PMID 4980931, 7372607, 9826190, 10644574, 11023036, 11134001 and 12 more]; GSTP1 [PMID 15300575, 16534140]; HEXB [PMID 24947867, 31672514]; HIF1A [PMID 17973296, 20153296, 24947867]; HNF1A [PMID 16534140, 18188457, 31299240]; HNF1B [PMID 16534140, 18188457, 31299240]; HPRT1 [PMID 17369605, 25456266, 26134461, 36435412]; HR [PMID 16534140, 22466564]; HRH1 [PMID 11238657, 17133778, 18180276, 18245269, 19652466, 25020133]; HSD11B1 [PMID 24947867, 25526675]; HSP90AA1 [PMID 18655187, 21798748, 24947867]; HSPA1A [PMID 19675143, 29681089]; HSPA2 [PMID 21798748, 24947867].
SLCO1B3 changes the state of IDO1 [PMID 24947867, 35906875]; IFNG [PMID 19159656, 28253935, 29202419, 29681089, 32620109]; IGBP1 [PMID 17369605, 25456266, 26134461, 27393157, 29984889]; IGFBP3 [PMID 16898267, 24947867]; IL10 [PMID 17618502, 20176623, 23638009, 26588473, 27128973, 29681089 and 1 more]; IL12B [PMID 19211157, 20176623]; IL13 [PMID 24947867, 29681089, 31672514, 32725971, 36549504]; IL17A [PMID 29681089, 31086988, 35670047]; IL18 [PMID 17630318, 24947867, 29681089, 34791735]; IL1A [PMID 21818627, 23962744, 28341207, 29103985, 29681089]; IL1B [PMID 15744755, 17588137, 17618502, 18406506, 18700232, 18946510 and 30 more]; IL24 [PMID 29681089, 29703138]; IL4 [PMID 19159656, 23618096, 29681089]; IL5 [PMID 26588473, 29681089, 32725971]; IL6 [PMID 11216681, 15630180, 15744755, 16387846, 16426496, 16532021 and 66 more]; IL7 [PMID 20026096, 29681089]; INS [PMID 16534140, 23022524]; IQGAP1 [PMID 24397597, 24947867]; ITGA2 [PMID 12500026, 23121773, 25106415]; ITGB1 [PMID 12500026, 23121773, 25106415]; JUN [PMID 10620351, 20148354, 24947867]; JUND [PMID 10620351, 24947867]; KCNMB1 [PMID 16534140, 22123969]; KDM2A [PMID 29681089, 31551408]; KEAP1 [PMID 17369605, 20722399, 25456266, 26134461].
SLCO1B3 changes the state of KMT2A [PMID 17468513, 24947867]; LDLR [PMID 10395027, 16046661]; LMNA [PMID 16534140, 17644113]; LYZ [PMID 23355332, 24947867, 29681089, 31301536]; MAP1LC3B [PMID 24947867, 28251795]; MAPK1 [PMID 24397597, 24947867]; MAPK3 [PMID 24397597, 24947867]; MET [PMID 24947867, 25971889]; MMP1 [PMID 19337515, 20176623, 29681089, 29731195, 32142752]; MMP2 [PMID 15663564, 18180276, 18245269, 20176623, 21867678, 22394507 and 7 more]; MMP3 [PMID 20176623, 32142752]; MMP9 [PMID 15135307, 15728660, 20176623, 22595400, 23121773, 24947867 and 5 more]; MUC5AC [PMID 29681089, 29787794]; NCOA1 [PMID 15489543, 16534140, 21917910, 22466564, 27871908]; NCOR1 [PMID 16534140, 22466564]; NCOR2 [PMID 16534140, 21917910, 22466564]; NFKB1 [PMID 16890772, 18852136, 21857970, 24947867, 29681089]; NFYA [PMID 19009557, 24947867]; NOTCH1 [PMID 21498710, 24947867, 25108166, 29681089, 33159583]; NQO2 [PMID 15350128, 24947867]; NR1H4 [PMID 13130122, 14684751, 15375181, 15489543, 15821044, 15935148 and 11 more]; NR1I2 [PMID 15883047, 16054614, 16534140, 17963371, 21291553, 21311750 and 3 more]; NR3C1 [PMID 16534140, 18188457, 31299240]; PARP1 [PMID 12168845, 12663503, 12874837, 14625852, 14688022, 15741050 and 50 more]; PDGFB [PMID 9581680, 24947867, 28189646, 29681089].
SLCO1B3 changes the state of PGR [PMID 16601080, 20176623, 23398518]; PLAT [PMID 18419748, 24947867]; PON1 [PMID 15169886, 20728021, 24947867]; POTEE [PMID 24947867, 33765217]; PPARA [PMID 11779144, 16046661]; PPARG [PMID 20176623, 23398518, 25314719]; PPP2CA [PMID 17369605, 22000993, 25456266, 26134461, 27393157, 29984889 and 1 more]; PPP2R1A [PMID 17369605, 25456266, 26134461, 27393157, 29984889]; PPP3CA [PMID 19880376, 24947867]; PPP3R1 [PMID 19880376, 24947867]; PRKCE [PMID 16534140, 17644113]; PTGS2 [PMID 17395887, 21857970, 24947867, 27279714, 29681089]; PTK2 [PMID 10697531, 12826665, 14750173, 15538571, 15583868, 15705602 and 78 more]; REL [PMID 9081680, 16046661]; RELA [PMID 9081680, 16046661, 16890772, 18852136, 21665565, 21857970 and 2 more]; RUVBL2 [PMID 21798748, 24947867]; RXRA [PMID 11779144, 15578590, 15824121, 16046661, 16534140, 20153625 and 1 more]; RXRB [PMID 11939783, 16534140]; S100A4 [PMID 21924240, 24947867]; SERPINA7 [PMID 20176623, 20804816]; SF3B3 [PMID 21798748, 24947867]; SHBG [PMID 24947867, 25349334]; SLC4A2 [PMID 16534140, 18188457, 31299240]; SLCO1B1 [PMID 19464309, 30639138, 31254566]; SMAD2 [PMID 15580028, 24947867].
SLCO1B3 changes the state of SMAD3 [PMID 15580028, 24947867]; SMAD4 [PMID 15580028, 24947867]; SNCA [PMID 20150427, 24947867]; SP1 [PMID 15661808, 18377872, 18419748, 20148354, 24947867]; SREBF2 [PMID 20728021, 24947867]; ST13 [PMID 18655187, 24947867]; STAT1 [PMID 16077199, 24947867]; STAT3 [PMID 22394507, 24947867]; SULT1E1 [PMID 20176623, 23959441]; TCF4 [PMID 15670774, 24947867]; TET1 [PMID 29681089, 31551408]; TG [PMID 20176623, 28644858]; TGFA [PMID 22820758, 24555532, 29681089]; TGFB1 [PMID 7780149, 8157359, 11216681, 15744755, 24947867, 29681089]; TGM2 [PMID 23117658, 24947867]; THRA [PMID 20176623, 23402801]; THRB [PMID 20176623, 23402801, 29409039]; TIMELESS [PMID 17369605, 25456266, 26134461, 36435412]; TIMP1 [PMID 29681089, 29716632, 31743964]; TNF [PMID 8886760, 10919993, 14965870, 15613243, 15744755, 16387846 and 44 more]; TP53 [PMID 19424582, 24947867]; TRADD [PMID 16077199, 24947867]; TSLP [PMID 18049884, 29681089, 31743964]; TTR [PMID 16601080, 18161906, 19033396, 20176623, 20804816]; UBA1 [PMID 21798748, 24947867].
SLCO1B3 changes the state of UGT2B7 [PMID 15821044, 16534140]; VDR [PMID 14525957, 15489543, 15578590, 15824121, 16484501, 16534140 and 15 more]; VEGFA [PMID 17630318, 17973296, 19729006, 20153296, 23094058, 24947867 and 3 more]; VHL [PMID 17973296, 24947867]; XBP1 [PMID 19017364, 19428936, 22115781, 24947867].
SLCO1B3 is affected by (S)-naringenin [PMID 22394605]; 2,2',4,4',5,6'-Hexabromodiphenyl ether [PMID 20176623]; 2,2',4,4'-Tetrabromodiphenyl ether [PMID 20176623]; 2,3,7,8-tetrachlorodibenzodioxine [PMID 16837569, 21215274, 22298810, 29704546]; 3,3',5,5'-tetrabromobisphenol A [PMID 27989701]; Arsenic [PMID 25304211]; CGP 52608 [PMID 28238834]; CH-223191 [PMID 29704546]; Repaglinide [PMID 23121773]; Rosiglitazone [PMID 23121773]; aflatoxin B1 [PMID 20106945, 27153756]; apigenin [PMID 22394605]; benzo[a]pyrene [PMID 27901495]; bisphenol A [PMID 27989701]; bisphenol F [PMID 27989701, 31601247]; bromosulfophthalein [PMID 17369605, 20171238, 21661758, 25106415, 26134461]; budesonide [PMID 21430235]; calcitriol [PMID 16002434]; carbamazepine [PMID 17112801]; chenodeoxycholic acid [PMID 25055961, 27174168, 33819548]; cholic acid [PMID 25055961, 31830458]; cisplatin [PMID 27392435]; clarithromycin [PMID 21430235]; cobalt dichloride [PMID 19376846]; cyazofamid [PMID 32003934].
SLCO1B3 is affected by cyclosporin A [PMID 17369605, 18180276, 21430235, 34681664]; dehydroepiandrosterone sulfate [PMID 26134461]; deoxycholic acid [PMID 25055961, 33819548]; fusidic acid [PMID 26888941, 27676153]; ginsenoside Rb1; ginsenoside Rc; ginsenoside Rd; ginsenoside Re; ginsenoside Rg1; glimepiride [PMID 23121773]; glyburide [PMID 23121773]; glycochenodeoxycholic acid [PMID 33819548]; glycocholic acid [PMID 33819548]; glycodeoxycholic acid [PMID 33819548]; icariin [PMID 24265111]; indoxyl sulfate [PMID 30639138]; kaempferol [PMID 22394605]; lithocholic acid [PMID 25055961]; naringin [PMID 21256917, 22394605]; nateglinide [PMID 23121773]; notoginsenoside R1; obeticholic acid [PMID 27939613]; okadaic acid [PMID 26134461]; oltipraz [PMID 16837569]; paracetamol [PMID 33819548].
SLCO1B3 is affected by phenobarbital [PMID 16837569]; pioglitazone [PMID 23121773]; pravastatin [PMID 21430235]; probenecid [PMID 27989701]; pyrrolizidine alkaloid [PMID 26100227]; quercetin [PMID 22394605]; rifampicin [PMID 17369605, 18180276, 21256917, 21430235, 27199754, 31299240 and 4 more]; rifamycin SV [PMID 27450509, 31364238, 34619012]; rutin [PMID 22394605]; senecionine [PMID 26100227]; taurocholic acid [PMID 26134461]; temozolomide [PMID 31758290]; trospium chloride [PMID 25466967]; valproic acid [PMID 29154799].
SLCO1B3 is in a complex with RORA.